Dpysl5 (MGI:MGI:1929772)
Organism: Mus musculus
Type: Gene Ontology causal activity model

Annotated activities:
- Dpysl5 acts causally upstream of or within axon guidance [PMID 10956643]
- Dpysl5 has protein binding; input Dpysl4 [PMID 10956643]
Other statements:
- Dpysl5 (located in cytoplasm) [PMID 11069615]
- Dpysl5 (located in dendrite) [PMID 15834957]
- Dpysl5 (located in neuronal cell body) [PMID 15834957]